Reactions and enzymes of one metabolic pathway
1. (5Z,8Z,11Z,14Z,17Z)-icosapentaenoate + dioxygen = 12(S)-HpEPE
   enzyme: arachidonate 12-lipoxygenase (EC 1.13.11.31) [Homo sapiens ALOX12, ALOX15; Mus musculus Alox12, Alox15, Alox12e]
   note: natural substrates
   ids: MetaCyc RXN-23475; SABIO-RK 14337
2. (5Z,8Z,11Z,14Z,17Z)-icosapentaenoate + dioxygen = 15(S)-HpEPE
   enzyme: arachidonate 15-lipoxygenase (EC 1.13.11.33) [Homo sapiens ALOX12, ALOX15, ALOX15B; Mus musculus Alox12, Alox15]
   note: natural substrates
   ids: MetaCyc RXN-23473
3. dioxygen + (5Z,8Z,11Z,14Z,17Z)-icosapentaenoate = 5(S)-HpEPE
   enzyme: arachidonate 5-lipoxygenase (EC 1.13.11.34) [Homo sapiens ALOX5; Mus musculus Alox5]
   note: natural substrates
   ids: MetaCyc RXN-23478
4. (5Z,8Z,11Z,14Z,17Z)-icosapentaenoate + dioxygen = leukotriene B5
   enzyme: no enzyme assigned
   note: natural substrates
   ids: MetaCyc RXN-23479
5. (5Z,8Z,11Z,14Z,17Z)-icosapentaenoate + dioxygen + reduced two electron carrier = prostaglandin H3 + H2O + oxidized electron carrier
   enzyme: prostaglandin-endoperoxide synthase (EC 1.14.99.1) [Homo sapiens PTGS1, PTGS2; Mus musculus Ptgs1, Ptgs2]
   note: natural substrates, generic
   ids: MetaCyc RXN-23480
6. (5Z,8Z,11Z,14Z,17Z)-icosapentaenoate + dioxygen + reduced [NADPH-hemoprotein reductase] = 14(15)-EpETE + H2O + oxidized [NADPH-hemoprotein reductase]
   enzyme:  (EC 1.14.14)
   note: natural substrates, generic, protein
   ids: MetaCyc RXN-23494
7. (5Z,8Z,11Z,14Z,17Z)-icosapentaenoate + dioxygen + reduced [NADPH-hemoprotein reductase] = 17(18)-EpETE + H2O + oxidized [NADPH-hemoprotein reductase]
   enzyme:  (EC 1.14.14)
   note: natural substrates, generic, protein
   ids: MetaCyc RXN-23496
8. (5Z,8Z,11Z,14Z,17Z)-icosapentaenoate + dioxygen + reduced two electron carrier = 8-HEPE + H2O + oxidized electron carrier
   enzyme: no enzyme assigned
   note: natural substrates, generic
   ids: MetaCyc RXN-23513
9. (5Z,8Z,11Z,14Z,17Z)-icosapentaenoate + dioxygen + reduced two electron carrier = 11-HEPE + H2O + oxidized electron carrier
   enzyme: no enzyme assigned
   note: natural substrates, generic
   ids: MetaCyc RXN-23514
10. (5Z,8Z,11Z,14Z,17Z)-icosapentaenoate + dioxygen + reduced two electron carrier = 9-HEPE + H2O + oxidized electron carrier
   enzyme: no enzyme assigned
   note: natural substrates, generic
   ids: MetaCyc RXN-23515
11. (5Z,8Z,11Z,14Z,17Z)-icosapentaenoate + dioxygen + reduced two electron carrier = 18-HEPE + H2O + oxidized electron carrier
   enzyme: no enzyme assigned
   note: natural substrates, generic
   ids: MetaCyc RXN-23516
12. 18-HEPE + dioxygen = resolvin E1
   enzyme: no enzyme assigned
   note: natural substrates
   ids: MetaCyc RXN-23517
13. (5Z,8Z,11Z,14Z,17Z)-icosapentaenoate + dioxygen + reduced two electron carrier = 18(R)-HEPE + H2O + oxidized electron carrier
   enzyme:  (EC 1.14.99)
   note: natural substrates, generic
   ids: MetaCyc RXN66-494
14. 18(R)-HEPE + dioxygen = (5S,18R)-18-hydroxy-5-hydroperoxyicosapentaenoate
   enzyme: arachidonate 5-lipoxygenase (EC 1.13.11.34) [Homo sapiens ALOX5; Mus musculus Alox5]
   note: natural substrates
   ids: MetaCyc RXN66-495
15. [glycerolipid]-(5Z,8Z,11Z,14Z,17Z)-icosapentaenoate + H2O = (5Z,8Z,11Z,14Z,17Z)-icosapentaenoate + glycerolipid + H+
   enzyme: phospholipase A2 (EC 3.1.1.4) [Homo sapiens ABHD3, PLA2G1B, PLA2G4A, PLA2G4B, PLA2G4C, PLA2G4D, PLA2G4E, PLA2G4F, PLA2G3, PLA2G5, PLA2G2A, PLA2G2D; Mus musculus Abhd3, Pla2g1b, Pla2g4a, Pla2g4b, Pla2g4c, Pla2g4d, Pla2g4e, Pla2g4f, Pla2g3, Pla2g5, Pla2g2a, Pla2g2c; Saccharomyces cerevisiae S288C LPL1; Escherichia coli K-12 pldA; Arabidopsis thaliana PLA2-ALPHA, PLA2-BETA, PLA2-GAMMA, PLA2-DELTA]
   note: natural substrates
   ids: MetaCyc RXN-16139
16. 15(S)-HpEPE + glutathione = 15(S)-HEPE + H2O + glutathione disulfide
   enzyme: phospholipid-hydroperoxide glutathione peroxidase (EC 1.11.1.12) [Homo sapiens GPX1, GPX2, GPX4, GSTA1, GSTA2; Mus musculus Gpx1, Gpx2, Gpx4, Gsta1, Gsta2; Arabidopsis thaliana GPX1, GPX6]
   note: natural substrates
   ids: MetaCyc RXN-23474
17. 12(S)-HpEPE + glutathione = 12(S)-HEPE + H2O + glutathione disulfide
   enzyme: phospholipid-hydroperoxide glutathione peroxidase (EC 1.11.1.12) [Homo sapiens GPX1, GPX2, GPX4, GSTA1, GSTA2; Mus musculus Gpx1, Gpx2, Gpx4, Gsta1, Gsta2; Arabidopsis thaliana GPX1, GPX6]
   note: natural substrates
   ids: MetaCyc RXN-23476
18. 5(S)-HpEPE + glutathione = 5(S)-HEPE + H2O + glutathione disulfide
   enzyme: phospholipid-hydroperoxide glutathione peroxidase (EC 1.11.1.12) [Homo sapiens GPX1, GPX2, GPX4, GSTA1, GSTA2; Mus musculus Gpx1, Gpx2, Gpx4, Gsta1, Gsta2; Arabidopsis thaliana GPX1, GPX6]
   note: natural substrates
   ids: MetaCyc RXN-23477
19. prostaglandin H3 + reduced thioredoxin = prostaglandin F3alpha + oxidized thioredoxin
   enzyme: prostamide/prostaglandin F2alpha synthase (EC 1.11.1.20) [Homo sapiens PRXL2B; Mus musculus Prxl2b]
   note: natural substrates, generic
   ids: MetaCyc RXN-23482
20. 13,14-dihydro-prostaglandin F3alpha + oxidized electron carrier = 15-dehydro-13,14-dihydro-prostaglandin F3alpha + reduced two electron carrier
   enzyme: no enzyme assigned
   note: natural substrates, generic
   ids: MetaCyc RXN-23485
21. 13,14-dihydro-prostaglandin E3 + oxidized electron carrier = 15-dehydro-13,14-dihydro-prostaglandin E3 + reduced two electron carrier
   enzyme: no enzyme assigned
   note: natural substrates, generic
   ids: MetaCyc RXN-23489
22. Prostaglandin H3 = Prostaglandin I3
   enzyme: prostaglandin-I synthase (EC 5.3.99.4) [Homo sapiens PTGIS; Mus musculus Ptgis]
   note: natural substrates
   ids: MetaCyc RXN-23490; BRENDA BS37513
23. prostaglandin H3 = prostaglandin D3
   enzyme: Prostaglandin-D synthase (EC 5.3.99.2) [Homo sapiens HPGDS, PTGDS; Mus musculus Hpgds, Ptgds]
   note: natural substrates
   ids: MetaCyc RXN-23481
24. prostaglandin H3 = prostaglandin E3
   enzyme: prostaglandin-E synthase (EC 5.3.99.3) [Homo sapiens PTGES2, PTGES, PTGES3; Mus musculus Ptges2, Ptges, Ptges3]
   note: natural substrates
   ids: MetaCyc RXN-23486
25. prostaglandin H3 = thromboxane A3
   enzyme: thromboxane-A synthase (EC 5.3.99.5) [Homo sapiens CYP2S1, TBXAS1; Mus musculus Cyp2s1, Tbxas1]
   note: natural substrates
   ids: MetaCyc RXN-23492
26. 14(15)-EpETE + H2O = 14,15-diHETE
   enzyme: soluble epoxide hydrolase (EC 3.3.2.10) [Homo sapiens EPHX3, EPHX2; Mus musculus Ephx3, Ephx2; Saccharomyces cerevisiae S288C LAP2; Arabidopsis thaliana LKHA4]
   note: natural substrates
   ids: MetaCyc RXN-23495
27. 17(18)-EpETE + H2O = 17,18-diHETE
   enzyme: soluble epoxide hydrolase (EC 3.3.2.10) [Homo sapiens EPHX3, EPHX2; Mus musculus Ephx3, Ephx2; Saccharomyces cerevisiae S288C LAP2; Arabidopsis thaliana LKHA4]
   note: natural substrates
   ids: MetaCyc RXN-23497
28. (5S,18R)-18-hydroxy-5-hydroperoxyicosapentaenoate = (7E,9E,11Z,14Z,18R,16E)-(5S,6S)-5,6-epoxyicosa-15-hydroxy-7,9,11,14,18-pentaenoate + H2O
   enzyme: arachidonate 5-lipoxygenase (EC 1.13.11.34) [Homo sapiens ALOX5; Mus musculus Alox5]
   note: natural substrates
   ids: MetaCyc RXN-20582
29. prostaglandin F3alpha + NAD+ = 15-dehydro-prostaglandin F3alpha + NADH + H+
   enzyme: 15-hydroxyprostaglandin dehydrogenase (NAD+) (EC 1.1.1.141) [Homo sapiens HPGD; Mus musculus Hpgd]
   note: natural substrates
   ids: MetaCyc RXN-23483
30. 15-dehydro-13,14-dihydro-prostaglandin F3alpha + NADP+ = 15-dehydro-prostaglandin F3alpha + NADPH + H+
   enzyme: 13,14-dehydro-15-oxoprostaglandin 13-reductase (EC 1.3.1.48) [Homo sapiens PTGR1, PTGR2, PTGR3; Mus musculus Ptgr1, Ptgr2, Ptgr3]
   note: natural substrates
   ids: MetaCyc RXN-23484
31. 15-dehydro-13,14-dihydro-prostaglandin E3 + NADP+ = 15-dehydro-prostaglandin E3 + NADPH + H+
   enzyme: 13,14-dehydro-15-oxoprostaglandin 13-reductase (EC 1.3.1.48) [Homo sapiens PTGR1, PTGR2, PTGR3; Mus musculus Ptgr1, Ptgr2, Ptgr3]
   note: natural substrates
   ids: MetaCyc RXN-23488
32. 15-dehydro-13,14-dihydro-prostaglandin E3 + NAD+ = 15-dehydro-prostaglandin E3 + NADH + H+
   enzyme: 13,14-dehydro-15-oxoprostaglandin 13-reductase (EC 1.3.1.48) [Homo sapiens PTGR1, PTGR2, PTGR3; Mus musculus Ptgr1, Ptgr2, Ptgr3]
   note: natural substrates
   ids: MetaCyc RXN-23488_WOP
33. prostaglandin I3 + H2O = Delta17-6-oxo-prostaglandin F1alpha
   enzyme: no enzyme assigned
   note: natural substrates
   ids: MetaCyc RXN-23491
34. prostaglandin E3 + NAD+ = 15-keto-prostaglandin E3 + NADH + H+
   enzyme: 15-hydroxyprostaglandin dehydrogenase (NAD+) (EC 1.1.1.141) [Homo sapiens HPGD; Mus musculus Hpgd]
   note: natural substrates
   ids: MetaCyc RXN-23487; BRENDA BS187221
35. thromboxane A3 + H2O = thromboxane B3
   enzyme: no enzyme assigned
   note: natural substrates
   ids: MetaCyc RXN-23493
36. (7E,9E,11Z,14Z,18R,16E)-(5S,6S)-5,6-epoxyicosa-15-hydroxy-7,9,11,14,18-pentaenoate + H2O = resolvin E1
   enzyme: leukotriene-A4 hydrolase (EC 3.3.2.6) [Homo sapiens LTA4H; Mus musculus Lta4h]
   note: natural substrates
   ids: MetaCyc RXN66-496
Gene names in square brackets are Swiss-Prot proteins with that EC number.

Pathway: icosapentaenoate metabolites biosynthesis (MetaCyc pathway; reactions matched in BKMS-react)